An Upgraded, Highly Saturated Linkage Map of Japanese Plum (Prunus salicina Lindl.), and Identification of a New Major Locus Controlling the Flavan-3-ol Composition in Fruits
An Upgraded, Highly Saturated Linkage Map of Japanese Plum (Prunus salicina Lindl.), and Identification of a New Major Locus Controlling the Flavan-3-ol Composition in Fruits. Benjamín Battistoni, et al. Front Plant Sci. 2022;13:805744. PMC8931734, F1

General diagram of the biosynthetic pathway of flavonoids in Prunus salicina Lindl. EBGs, early biosynthetic genes; LGBs, late biosynthetic genes; PAL, phenylalanine ammonia-lyase; CHS, chalcone synthase; CHI, chalcone isomerase; F3H, flavanone 3-hydroxylase; DFR, dihydroflavonol reductase; LAR, leucoanthocyanidin reductase; ANS, anthocyanidin synthase; ANR, anthocyanidin reductase; UFGT, UDP-flavonoid 3-O-glucosyltransferase; FLS, flavonol synthase. Modified from .
